Organism: Homo sapiens

Steps in order:

Step 1. Binding
Inputs: FADD + Procaspase8
Outputs: FADD:Procaspase8
Compartment: extrinsic component of cytoplasmic side of plasma membrane
Where:
  FADD: any of FADD
  Procaspase8: any of CASP8
  FADD:Procaspase8 = complex of FADD, Procaspase8
References, PMID: 16200196
Next: step 2

Step 2. Cleavage
Inputs: Procaspase8
Outputs: caspase8 caspase domain + caspase8 prodomain
Compartment: extrinsic component of cytoplasmic side of plasma membrane
Where:
  caspase8 caspase domain = complex of p10, p18
  p10: any of CASP8
  p18: any of CASP8
  caspase8 prodomain: any of CASP8
References, PMID: 16200196
Next: step 3

Step 3. Binding
Inputs: caspase8 caspase domain [extrinsic component of cytoplasmic side of plasma membrane] + caspase8 caspase domain [extrinsic component of cytoplasmic side of plasma membrane]
Outputs: Caspase8 [cytosol]
Where:
  Caspase8 = complex of caspase8 caspase domain, caspase8 caspase domain
References, PMID: 16200196

Members (2): CASP8, FADD

These steps make up the pathway: Caspase8 activation signaling ( Fas signaling pathway )
INOH (Pathway Commons 12) MI0012195; GO: obsolete activation of pro-apoptotic gene products (GO:0008633), obsolete activation of cysteine-type endopeptidase activity involved in apoptotic process (GO:0006919)

References, PMID: 16200196